MNXR131088: 3beta-hydroxysteroid-4alpha-carboxylate 3-dehydrogenase (decarboxylating)

Reaction: 2 NADH (MNXM10) + 2 H(+) (MNXM1) + 4,4-dimethyl-5alpha-cholest-7-en-3beta-ol (MNXM728180) + 3 O2 (MNXM735438) = CO2 (MNXM13) + 4alpha-methyl-5alpha-cholest-7-en-3-one (MNXM728676) + 2 NAD(+) (MNXM8) + 4 H2O (WATER)
Mass and charge balanced.
Compounds:
- NADH (MNXM10; chebi:57945), C21H27N7O14P2, charge -2, SMILES NC(=O)C1=CN([C@@H]2O[C@H](COP(=O)([O-])OP(=O)([O-])OC[C@H]3O[C@@H](N4C=NC5=C4N=CN=C5N)[C@H](O)[C@@H]3O)[C@@H](O)[C@H]2O)C=CC1
- H(+) (MNXM1; mnx:PROTON), H, charge 1, SMILES [H+]
- 4,4-dimethyl-5alpha-cholest-7-en-3beta-ol (MNXM728180; chebi:16455), C29H50O, charge 0, SMILES CC(C)CCC[C@@H](C)[C@H]1CC[C@H]2C3=CC[C@H]4C(C)(C)[C@@H](O)CC[C@]4(C)[C@H]3CC[C@]12C
- O2 (MNXM735438; chebi:15379), O2, charge 0, SMILES O=O
- CO2 (MNXM13; chebi:16526), CO2, charge 0, SMILES O=C=O
- 4alpha-methyl-5alpha-cholest-7-en-3-one (MNXM728676; chebi:16495), C28H46O, charge 0, SMILES CC(C)CCC[C@@H](C)[C@H]1CC[C@H]2C3=CC[C@H]4[C@H](C)C(=O)CC[C@]4(C)[C@H]3CC[C@]12C
- NAD(+) (MNXM8; chebi:57540), C21H26N7O14P2, charge -1, SMILES NC(=O)C1=CC=C[N+]([C@@H]2O[C@H](COP(=O)([O-])OP(=O)([O-])OC[C@H]3O[C@@H](N4C=NC5=C4N=CN=C5N)[C@H](O)[C@@H]3O)[C@@H](O)[C@H]2O)=C1
- H2O (WATER; mnx:WATER), H2O, charge 0, SMILES [H]O[H]
EC numbers: 1.1.1.170 (3beta-hydroxysteroid-4alpha-carboxylate 3-dehydrogenase (decarboxylating)); 1.14.13.72 (Transferred entry: 1.14.18.9)

The same reaction in each source database:
- SABIO-RK 12113: 2 NADH + 2 H+ + 3 O2 + 4,4-Dimethyl-5alpha-cholest-7-en-3beta-ol = 2 NAD+ + 4 H2O + CO2 + 4alpha-Methyl-5alpha-cholest-7-en-3-one
